Novel Genes Potentially Involved in Fibroblasts of Diabetic Wound
Novel Genes Potentially Involved in Fibroblasts of Diabetic Wound. Weirong Zhu, et al. J Diabetes Res. 2021;2021:7619610. PMC8670931, F4

The part of the MAKP signaling pathway related to the common DEGs. MAPKAPK3, HSPA2, TGFBR1, and p53 signaling pathways were involved, resulting in apoptosis, proliferation, differentiation, and inflammation.

Candidate Homo sapiens genes, from OCR of the figure and alias matching: TGFBR1, TGFBR2, TGFBR3, CRK, MAPK14, MAPK1, AIMP2, GRAP2, AHSA1, POLDIP2, MAPK11, MAPK12, MAPK13, TP53, TP63, TP73, HSPA1A, HSPA1B, MAPK8, MAPK9, MAPK10, JUND
